small Cajal body-specific RNA 4
KEGG ortholog K27153
Symbol: SCARNA4, ACA26

[Functional classification]
* KEGG Orthology (KO) > Brite Hierarchies > Protein families: genetic information processing > Spliceosome
* KEGG Orthology (KO) > Brite Hierarchies > RNA family > Non-coding RNAs
* Spliceosome > Splicing related RNAs
* Non-coding RNAs > Other eukaryotic RNA > Small Cajal body-specific RNA

[Genes in model organisms]
* Homo sapiens (human): 124900527, SCARNA4
* Mus musculus (house mouse): Gm23370, Gm25058, Gm26413, Gm22813, Gm25820, Gm22897
* Rattus norvegicus (rat): 120096791, Scarna4, Scarna4l2, 134478801

[References]
* Darzacq X et al. Cajal body-specific small nuclear RNAs: a novel class of 2'-O-methylation and pseudouridylation guide RNAs. EMBO J 21:2746-56 (2002) PMID:12032087
